Organism: Homo sapiens
Type: enzyme
Location: Cytoplasmic
General function: Involved in hydrolase activity, hydrolyzing O-glycosyl compounds
Specific function: Hydrolysis of terminal non-reducing beta-D- galactose residues in beta-D-galactosides
Domains: Glyco_hydro_35 (PF01301)

## Reactions
reaction R01678 (experimental data)
beta-D-Galactosyl-(1->4)-beta-D-glucosyl-(1<->1)-ceramide + Water = beta-D-Glucosyl-(1<->1)-ceramide + beta-D-Galactose (experimental data; R03355)
D-Galactosyl-N-acetyl-D-galactosaminyl-(N-acetylneuraminyl)-D-galactosyl-D-glucosylceramide + Water = N-Acetyl-D-galactosaminyl-(N-acetylneuraminyl)-D-galactosyl-D-glucosylceramide + beta-D-Galactose (experimental data; R04633)
reaction R06010 (experimental data)
reaction R07807 (experimental data)
2-(3,4-dihydroxyphenyl)-5,7-dihydroxy-3-{[3,4,5-trihydroxy-6-(hydroxymethyl)oxan-2-yl]oxy}-4H-chromen-4-one = Quercetin (predicted data)

## Pathways
Fabry disease (SMP00525); Galactose Metabolism (SMP00043); Galactosemia (SMP00182); Gaucher Disease (SMP00349); Globoid Cell Leukodystrophy (SMP00348); Krabbe disease (SMP00526); Metachromatic Leukodystrophy (MLD) (SMP00347); Starch and sucrose metabolism (map00500)

## Associated metabolites
beta-D-Galactose

## Gene Ontology
Function: hydrolase activity, acting on glycosyl bonds; hydrolase activity, hydrolyzing o-glycosyl compounds; cation binding; ion binding; binding; catalytic activity; hydrolase activity
Process: carbohydrate metabolic process; primary metabolic process; metabolic process

## References
PMID 8125298, PMID 9373149

Protein: Beta-galactosidase (UniProt Q53H18, HMDBP10706)